MNXR174240: phosphodiesterase I

Reaction: nucleoside 5'-phosphate (MNXM737906) = H2O (WATER)
Not balanced or not checked.
Compounds:
- nucleoside 5'-phosphate (MNXM737906; chebi:16701), C5H9O6P*2, charge 0, SMILES [*][C@@H]1[C@H](O)[C@@H](COP(=O)(O)O)O[C@H]1[*]
- H2O (WATER; mnx:WATER), H2O, charge 0, SMILES [H]O[H]
EC numbers: 3.1.11.3 (exodeoxyribonuclease (lambda-induced)); 3.1.4.1 (phosphodiesterase I)

The same reaction in each source database:
- ModelSEED rxn17791 (phosphodiesterase I; 3.1.4.1-RXN.c; 5'; 5'-NPDase; 5'-PDE; 5'-PDase; 5'-exonuclease; 5'-nucleotide phosphodiesterase; 5'-phosphodiesterase; 5'NPDE; PDE I; alkaline phosphodiesterase; exonuclease I; nucleotide phosphodiesterase/alkaline phosphodiesterase I; nucleotide pyrophosphatase/phosphodiesterase I; oligonucleate 5'-nucleotidohydrolase; oligonucleotide 5'-nucleotidohydrolase; orthophosphoric diester phosphohydrolase; phosphodiesterase (ambiguous)): H2O = Nucleoside-Monophosphates
